alpha-NADPH
KEGG compound C20745

Reactions
alpha-NADPH + H+ + Oxygen <=> NADP+ + Hydrogen peroxide (R10636, EC 1.6.3.5)
